GINS4: pathway-derived functional interactions
Reactome functional interaction network. Organism: Homo sapiens.

- GINS4 is functionally linked, without direction, to [same complex, shared input] CDC45, GINS1, GINS2, GINS3, MCM2, MCM3, MCM4, MCM5, MCM6, MCM7.